# TWIST2
Type: protein
Organism: Homo sapiens
Identifier: Q8WVJ9
Protein name: Twist-related protein 2

Targets:
TWIST2 increases the expression of AKR1C2 by transcriptional regulation (indirect). PMID 19051271
TWIST2 increases the expression of ATM by transcriptional regulation (indirect). PMID 19051271
TWIST2 increases the expression of CD44 by transcriptional regulation (indirect). PMID 17487558
TWIST2 increases the expression of CTPS1 by transcriptional regulation (indirect). PMID 19051271
TWIST2 increases the expression of FOS by transcriptional regulation (indirect). PMID 19051271
TWIST2 increases the expression of GDF15 by transcriptional regulation (indirect). PMID 19051271
TWIST2 increases the expression of ICAM1 by transcriptional regulation (indirect). PMID 17487558
TWIST2 increases the expression of ITGB1 by transcriptional regulation (indirect). PMID 17487558
TWIST2 increases the expression of NR2F1 by transcriptional regulation (indirect). PMID 19051271
TWIST2 represses the expression of CDH1 by transcriptional regulation. PMID 19581928
TWIST2 represses the expression of ERBB3 by transcriptional regulation (indirect). PMID 19051271
TWIST2 represses the expression of F2R by transcriptional regulation (indirect). PMID 19051271
TWIST2 represses the expression of ILK by transcriptional regulation (indirect). PMID 19051271
TWIST2 represses the expression of MYB by transcriptional regulation (indirect). PMID 19051271
TWIST2 represses the expression of NF1 by transcriptional regulation (indirect). PMID 19051271
TWIST2 represses the expression of PFDN4 by transcriptional regulation (indirect). PMID 19051271
TWIST2 represses the expression of RAP1A by transcriptional regulation (indirect). PMID 19051271
TWIST2 represses the expression of RBL2 by transcriptional regulation (indirect). PMID 19051271
TWIST2 represses the expression of RUNX2 by transcriptional regulation (indirect). PMID 21931630
TWIST2 represses the expression of SRPX by transcriptional regulation (indirect). PMID 19051271